Dangerous Liaisons in the Oxidative Stress Response to Leishmania Infection
The Dangerous Liaisons in the Oxidative Stress Response to Leishmania Infection. Marta Reverte, et al. Pathogens. 2022 Apr;11(4):409. PMC9029764, F2

The oxidative stress and the inflammatory response in Leishmania infection. Independently of the presence of LRV1, the NRF2 pathway is activated upon contact between the parasite and the macrophage producing oxygen species generated by NOX2 permitting the release of NRF2 from its negative regulator KEAP1 and phosphorylation via SFK and PKC. This anti-oxidant response limits the NF-kB inflammatory and the production of inflammatory chemokines and cytokines. In the presence of LRV1 in Leishmania parasites, survival of infected macrophages is increased and production of Type-I interferon and inflammatory chemokines and cytokines are induced leading to accelerated dissemination of the infection via IL-17.

Candidate Homo sapiens genes, from OCR of the figure and alias matching: IL6, CXCL10, CCL5, TLR3, AKT1
